Evolution and Origin of Animal Toll-Like Receptor Signaling Pathway Revealed by Network-Level Molecular Evolutionary Analyses
The Evolution and Origin of Animal Toll-Like Receptor Signaling Pathway Revealed by Network-Level Molecular Evolutionary Analyses. Xiaojun Song, et al. PLoS One. 2012;7(12):e51657. PMC3517549, F5

Orthologs between different organisms are placed in the same relative position. If orthologs were not found, the ortholog place marked a question mark (?) with a circle. Divergence times of major metazoa groups are presented next to the relevant branches. Our result shows that the complete core pathway known from bilaterians is represented in the sponge Amphimedon queenslandica. The pathway is mostly absent in non-metazoans, Saccharomyces cerevisiae and Monosiga brevicollis. The nematode Caenorhabditis elegans and its relatives Caenorhabditis Brigssae are deficient in several of the pathway components. This may indicate of a functional loss of major components in nematodes.

Automatic matches of the figure's words to Homo sapiens gene names (unchecked): SARM1, MAL, MYD88, IRAK4, IRAK1, TRAF6, TAB2, TAB1, TAP1
